MNXR185574: reaction in the MetaNetX namespace

Reaction: H(+) (MNXM1) [side 1] + ADP (MNXM40333) [side 1] + S-Substituted-Glutathione (MNXM734338) [side 2] + phosphate (MNXM9) [side 1] = ATP (MNXM3) [side 1] + S-Substituted-Glutathione (MNXM734338) [side 1] + H2O (WATER) [side 1]
Mass and charge balanced. Transport between compartments.
Compounds:
- H(+) (MNXM1; mnx:PROTON), H, charge 1, SMILES [H+]
- ADP (MNXM40333; chebi:456216), C10H12N5O10P2, charge -3, SMILES NC1=NC=NC2=C1N=CN2[C@@H]1O[C@H](COP(=O)([O-])OP(=O)([O-])[O-])[C@@H](O)[C@H]1O
- S-Substituted-Glutathione (MNXM734338; seedM:cpd28140), C10H15N3O6S*, charge -1, SMILES [*]SC[C@H](NC(=O)CC[C@H]([NH3+])C(=O)[O-])C(=O)NCC(=O)[O-]
- phosphate (MNXM9; chebi:43474), HO4P, charge -2, SMILES [H]OP(=O)([O-])[O-]
- ATP (MNXM3; chebi:30616), C10H12N5O13P3, charge -4, SMILES NC1=NC=NC2=C1N=CN2[C@@H]1O[C@H](COP(=O)([O-])OP(=O)([O-])OP(=O)([O-])[O-])[C@@H](O)[C@H]1O
- H2O (WATER; mnx:WATER), H2O, charge 0, SMILES [H]O[H]

The same reaction in each source database:
- ModelSEED rxn44159: H2O [inside] + ATP [inside] + S-Substituted-Glutathione [inside] = ADP [inside] + Phosphate [inside] + H+ [inside] + S-Substituted-Glutathione [outside]
